A KEGG ortholog group

This ortholog is DEAD-box ATP-dependent RNA helicase 22.
KEGG ortholog K29240
Symbol: RH22
EC: 5.6.2.7

## Genes in model organisms
Arabidopsis thaliana (thale cress): EMB3108
